TGF-beta signaling pathway
KEGG reference pathway map04350
Class: Environmental Information Processing > Signal transduction

The transforming growth factor-beta (TGF-beta) family members, which include TGF-betas, activins and bone morphogenetic proteins (BMPs), are structurally related secreted cytokines found in species ranging from worms and insects to mammals. A wide spectrum of cellular functions such as proliferation, apoptosis, differentiation and migration are regulated by TGF-beta family members. TGF-beta family member binds to the Type II receptor and recruits Type I, whereby Type II receptor phosphorylates and activates Type I. The Type I receptor, in turn, phosphorylates receptor-activated Smads ( R-Smads: Smad1, Smad2, Smad3, Smad5, and Smad8). Once phosphorylated, R-Smads associate with the co-mediator Smad, Smad4, and the heteromeric complex then translocates into the nucleus. In the nucleus, Smad complexes activate specific genes through cooperative interactions with other DNA-binding and coactivator (or co-repressor) proteins.

## Interactions and regulation
Key: -> activation, -| inhibition, => induced expression, =| repressed expression, --- binding, -+- dissociation, ..> indirect effect, -/- lost interaction, ... state change.
BMP2/BMP4/BMP6 -> BMPR1A/BMPR1B/ACVR1
BMPR1A/BMPR1B/ACVR1 -> SMAD1/SMAD5/SMAD9 (phosphorylation)
BMPR1A/BMPR1B/ACVR1 --- BMPR2/ACVR2A; the complex of HJV + NEO1
INHBB -> BMPR1A/BMPR1B/ACVR1
the complex of SMAD4 + SMAD1/SMAD5/SMAD9 => HAMP
the complex of Fe3+ + TF -> TFRC
TFRC -> the complex of TFR2 + HFE
the complex of TFR2 + HFE --- HJV
Fe3+ --- TF
NEO1 --- HJV
RGMA/RGMB --- BMPR1A/BMPR1B/ACVR1
SMAD1/SMAD5/SMAD9 -> SMAD4
HFE --- TFR2
GREM -| BMP2 group (BMP2, BMP4, BMP5, BMP6, BMP7, BMP8, GDF5, GDF6, GDF7, AMH)
BMP2 group -> BMPR2/AMHR2
NBL1 -| BMP2 group
CHRD -| BMP2 group
BMP2/BMP4 -> BMPR1A/BMPR1B/ACVR1
NOG -| BMP2 group
BAMBI -| BMPR1A/BMPR1B/ACVR1
the complex of SMAD4 + SMAD1/SMAD5/SMAD9 => ID1 group (ID1, ID2, ID3, ID4, EMC)
ERK -| SMAD1/SMAD5/SMAD9; SMAD2/SMAD3
SMAD2/SMAD3 -> SMAD4
TMEM53 -| SMAD1/SMAD5/SMAD9
LEMD3 -| SMAD1/SMAD5/SMAD9; SMAD2/SMAD3
THBS1 -| LTBP1
LTBP1 -| TGFB1/TGFB2/TGFB3
TGFB1/TGFB2/TGFB3 -> TGFBR2
TGFBR2 -> RHOA; PPP2R1/PPP2C
PPP2R1/PPP2C -> RPS6KB (dephosphorylation)
RHOA -> ROCK1
DCN -| TGFB1/TGFB2/TGFB3
IFNG -> SMAD6/SMAD7 (indirect effect)
SMAD6/SMAD7 -| SMAD2/SMAD3; SMAD1/SMAD5/SMAD9
SMAD6/SMAD7 --- SMURF
SMURF -| the complex of TGFBR2 + TGFBR1
TNF -> SMAD6/SMAD7 (indirect effect)
BAMBI -| TGFBR1
TGFBR1 -> SMAD2/SMAD3 (phosphorylation)
MADHIP -+- SMAD2/SMAD3
the complex of SMAD4 + SMAD2/SMAD3 -> the complex of TFDP1 + E2F4_5 + RBL1
the complex of TFDP1 + E2F4_5 + RBL1 =| MYC
MYC -| CDKN2B
the complex of SKP1 + CUL1 + RBX1 -| SMAD2/SMAD3
SKI --- the complex of NCOR1 + SKIL + HDAC1_2 + SIN3A
the complex of SKI + NCOR1 + SKIL + HDAC1_2 + SIN3A -| SMAD4
FMOD -| TGFB1/TGFB2/TGFB3
EMP3 --- TGFBR2
LRRC32/NRROS -> TGFB1/TGFB2/TGFB3 (binding/association)
TGIF1/TGIF2 -| SMAD2/SMAD3
the complex of SP1 + EP300 => CDKN2B
FST -| INHBA group (INHBA, INHBB, INHBC, INHBE)
INHBA group -> ACVR2A/ACVR2B
INHBA group -| TGFB1/TGFB2/TGFB3; NODAL
NODAL -> ACVR2A/ACVR2B
LEFTY -| TGFB1/TGFB2/TGFB3; NODAL
IGSF1 -| ACVR1/ACVR1B
ACVR1/ACVR1B -> SMAD2/SMAD3 (phosphorylation)
BAMBI -| ACVR1/ACVR1B
ACVR1B/ACVR1C -> SMAD2/SMAD3 (phosphorylation)
the complex of SMAD4 + SMAD2/SMAD3 => PITX2

## Orthologs on the map
S-phase kinase-associated protein 1 (SKP1, CBF3D, K03094): human SKP1; budding yeast SKP1
tumor necrosis factor superfamily, member 2 (TNF, TNFA, K03156): human TNF
cullin 1 (CUL1, CDC53, K03347): human CUL1; budding yeast CDC53
serine/threonine-protein phosphatase 2A regulatory subunit A (PPP2R1, K03456): human PPP2R1A, PPP2R1B; budding yeast TPD3
E3 ubiquitin-protein ligase RBX1 (RBX1, ROC1, K03868) [EC 2.3.2.32]: human RBX1; budding yeast HRT1
mitogen-activated protein kinase 1/3 (ERK, MAPK1_3, K04371) [EC 2.7.11.24]: human MAPK1, MAPK3; budding yeast FUS3, KSS1
Myc proto-oncogene protein (MYC, K04377): human MYC
serine/threonine-protein phosphatase 2A catalytic subunit (PPP2C, K04382) [EC 3.1.3.16]: human PPP2CA, PPP2CB; budding yeast PPH21, PPH22
TGF-beta receptor type-2 (TGFBR2, K04388) [EC 2.7.11.30]: human TGFBR2
E1A/CREB-binding protein (EP300, CREBBP, K04498) [EC 2.3.1.48]: human CREBBP, EP300
mothers against decapentaplegic homolog 2 (SMAD2, K04500): human SMAD2, SMAD3
mothers against decapentaplegic homolog 4 (SMAD4, K04501): human SMAD4
Ras homolog gene family, member A (RHOA, K04513): human RHOA; budding yeast RHO1
Rho-associated protein kinase 1 (ROCK1, K04514) [EC 2.7.11.39]: human ROCK1, ROCK2
nuclear receptor co-repressor 1 (NCOR1, N-CoR, K04650): human NCOR1
chordin (CHRD, K04657): human CHRD
noggin (NOG, K04658): human NOG
decorin (DCN, K04660): human DCN
follistatin (FST, K04661): human FST
bone morphogenetic protein 4 (BMP4, K04662): human BMP2, BMP4
bone morphogenetic protein 5 (BMP5, K04663): human BMP5
growth differentiation factor 5 (GDF5, K04664): human GDF7, GDF6, GDF5
anti-mullerian hormone (AMH, K04665): human AMH
nodal (NODAL, K04666): human NODAL
inhibin beta A chain (INHBA, K04667): human INHBA, INHBB, INHBC, INHBE
left-right determination factor (LEFTY, K04668): human LEFTY1, LEFTY2
activin receptor type-2A (ACVR2A, K04670) [EC 2.7.11.30]: human ACVR2A
bone morphogenetic protein receptor type-2 (BMPR2, K04671) [EC 2.7.11.30]: human BMPR2
anti-mullerian hormone receptor type-2 (AMHR2, K04672) [EC 2.7.11.30]: human AMHR2
bone morphogenetic protein receptor type-1A (BMPR1A, ALK3, K04673) [EC 2.7.11.30]: human BMPR1A
TGF-beta receptor type-1 (TGFBR1, ALK5, K04674) [EC 2.7.11.30]: human TGFBR1
activin receptor type-1 (ACVR1, ALK2, K04675) [EC 2.7.11.30]: human ACVR1
mothers against decapentaplegic homolog 1 (SMAD1, K04676): human SMAD1
mothers against decapentaplegic homolog 6 (SMAD6, K04677): human SMAD6, SMAD7
E3 ubiquitin ligase SMURF1/2 (SMURF, K04678) [EC 2.3.2.26]: human SMURF1, SMURF2
MAD, mothers against decapentaplegic interacting protein (MADHIP, SARA, K04679): human ZFYVE9, ZFYVE16
DNA-binding protein inhibitor ID1 (ID1, K04680): human ID1, ID2, ID3, ID4
retinoblastoma-like protein 1 (RBL1, K04681): human RBL1
transcription factor E2F4/5 (E2F4_5, K04682): human E2F4, E2F5
transcription factor Dp-1 (TFDP1, K04683): human TFDP1
transcription factor Sp1 (SP1, K04684): human SP1
cyclin-dependent kinase inhibitor 2B (CDKN2B, P15, K04685): human CDKN2B
paired-like homeodomain transcription factor 2 (PITX2, K04686): human PITX2
interferon gamma (IFNG, K04687): human IFNG
ribosomal protein S6 kinase beta (RPS6KB, K04688) [EC 2.7.11.1]: human RPS6KB1, RPS6KB2
histone deacetylase 1/2 (HDAC1_2, K06067) [EC 3.5.1.98]: human HDAC1, HDAC2; budding yeast RPD3
transferrin receptor (TFRC, CD71, K06503): human TFRC
neogenin (NEO1, K06766): human NEO1
fibrillin 1 (FBN1, K06825): human FBN1
RGM domain family member B (RGMB, K06847): human RGMB
fibromodulin (FMOD, K08121): human FMOD
BMP and activin membrane-bound inhibitor (BAMBI, K10162): human BAMBI
paired amphipathic helix protein Sin3a (SIN3A, K11644): human SIN3A; budding yeast SIN3
transforming growth factor beta-1 (TGFB1, K13375): human TGFB1
transforming growth factor beta-2 (TGFB2, K13376): human TGFB2
transforming growth factor beta-3 (TGFB3, K13377): human TGFB3
activin receptor type-1B (ACVR1B, ALK4, K13567) [EC 2.7.11.30]: human ACVR1B
activin receptor type-1C (ACVR1C, ALK7, K13568) [EC 2.7.11.30]: human ACVR1C
bone morphogenetic protein receptor type-1B (BMPR1B, ALK6, K13578) [EC 2.7.11.30]: human BMPR1B
activin receptor type-2B (ACVR2B, K13596) [EC 2.7.11.30]: human ACVR2B
transferrin (TF, K14736): human TF
bone morphogenetic protein 6 (BMP6, K16620): human BMP6
bone morphogenetic protein 7 (BMP7, K16621): human BMP7
bone morphogenetic protein 8 (BMP8, K16622): human BMP8A, BMP8B
mothers against decapentaplegic homolog 5 (SMAD5, K16790): human SMAD5
mothers against decapentaplegic homolog 9 (SMAD9, SMAD8, K16791): human SMAD9
thrombospondin 1 (THBS1, K16857): human THBS1
DNA-binding protein inhibitor ID2 (ID2, K17693): human ID2
DNA-binding protein inhibitor ID3 (ID3, K17694): human ID3
DNA-binding protein inhibitor ID4 (ID4, K17695): human ID4
DNA-binding protein inhibitor ID, other (EMC, K17696)
Ski-like protein (SKIL, K18499): human SKIL
homeobox protein TGIF1 (TGIF1, K19383): human TGIF1
inner nuclear membrane protein Man1 (LEMD3, MAN1, K19410): human LEMD3
homeobox protein TGIF2 (TGIF2, K19553): human TGIF2
neuroblastoma suppressor of tumorigenicity 1 (NBL1, K19558): human MICOS10-NBL1, NBL1
latent transforming growth factor beta binding protein 1 (LTBP1, K19559): human LTBP1
mothers against decapentaplegic homolog 7 (SMAD7, K19631): human SMAD7
growth differentiation factor 6 (GDF6, K20012): human GDF6
growth differentiation factor 7 (GDF7, K20013): human GDF7
bone morphogenetic protein 2 (BMP2, K21283): human BMP2
inhibin beta B chain (INHBB, K22687): human INHBB
inhibin beta C chain (INHBC, K22688): human INHBC
inhibin beta E chain (INHBE, K22689): human INHBE
repulsive guidance molecule A (RGMA, K23096): human RGMA
hemojuvelin (HJV, RGMC, K23100): human HJV
hepcidin (HAMP, K23106): human HAMP
gremlin (GREM, K23318): human GREM1, GREM2
thrombospondin type-1 domain-containing protein 4 (THSD4, ADAMTSL6, K23377): human THSD4
mothers against decapentaplegic homolog 3 (SMAD3, K23605): human SMAD3
transferrin receptor protein 2 (TFR2, K23910): human TFR2
immunoglobulin superfamily member 1 (IGSF1, K26168): human IGSF1
epithelial membrane protein 3 (EMP3, K26257): human EMP3
transforming growth factor beta activator LRRC32 (LRRC32, K26316): human LRRC32
transforming growth factor beta activator LRRC33 (NRROS, LRRC33, K26317): human NRROS
Ski oncogene (SKI, K26503): human SKI
hereditary hemochromatosis protein (HFE, K26535): human HFE
transmembrane protein 53 (TMEM53, K28359): human TMEM53

## Compounds
Fe3+ (C14819)

## Network elements (human)
TGF-beta signaling pathway (N00063)
BMP9/10 signaling pathway (N01426)
BMP signaling pathway, BMP antagonist (N01428)
BMP signaling pathway (N01453)
AMH signaling pathway (N01454)
BMP15 signaling pathway (N01455)
Activin signaling pathway (N01456)
Myostatin signaling pathway (N01457)
BMP-HAMP signaling pathway (N01458)
Nodal signaling pathway (N01459)
Plasmin mediated activation of latent TGF-beta (N01460)
BMP9/10 signaling pathway, BMP9/10 coreceptor (N01462)

## Related pathways
MAPK signaling pathway (map04010)
Cell cycle (map04110)
Ubiquitin mediated proteolysis (map04120)
Apoptosis (map04210)

## Cross-references
GO: 0007179

## References
Shi Y and Massague J. Mechanisms of TGF-beta signaling from cell membrane to the nucleus. Cell 113:685-700 (2003) doi:10.1016/S0092-8674(03)00432-X
Derynck R and Zhang YE. Smad-dependent and Smad-independent pathways in TGF-beta family signalling. Nature 425:577-84 (2003) doi:10.1038/nature02006
Massague J. How cells read TGF-beta signals. Nat Rev Mol Cell Biol 1:169-78 (2000) doi:10.1038/35043051
Siegel PM and Massague J. Cytostatic and apoptotic actions of TGF-beta in homeostasis and cancer. Nat Rev Cancer 3:807-21 (2003) doi:10.1038/nrc1208
Shimasaki S et al. The bone morphogenetic protein system in mammalian reproduction. Endocr Rev 25:72-101 (2004) doi:10.1210/er.2003-0007
De Robertis EM et al. The establishment of Spemann's organizer and patterning of the vertebrate embryo. Nat Rev Genet 1:171-81 (2000) doi:10.1038/35042039
Gumienny TL and Padgett RW. The other side of TGF-beta superfamily signal regulation: thinking outside the cell. Trends Endocrinol Metab 13:295-9 (2002) doi:10.1016/S1043-2760(02)00615-X
Hamada H et al. Establishment of vertebrate left-right asymmetry. Nat Rev Genet 3:103-13 (2002) doi:10.1038/nrg732
Chang H et al. Genetic analysis of the mammalian transforming growth factor-beta superfamily. Endocr Rev 23:787-823 (2002) doi:10.1210/er.2002-0003
Morita K et al. Regulation of body length and male tail ray pattern formation of Caenorhabditis elegans by a member of TGF-beta family. Development 126:1337-47 (1999)
Krishna S et al. Specificity of TGFbeta signaling is conferred by distinct type I receptors and their associated SMAD proteins in Caenorhabditis elegans. Development 126:251-60 (1999) PMID:9847239
Chen Y et al. ALK4 functions as a receptor for multiple TGF beta-related ligands to regulate left-right axis determination and mesoderm induction in Xenopus. Dev Biol 268:280-94 (2004) doi:10.1016/j.ydbio.2003.12.035
Onichtchouk D et al. Silencing of TGF-beta signalling by the pseudoreceptor BAMBI. Nature 401:480-5 (1999) doi:10.1038/46794
Yan X et al. Human BAMBI cooperates with Smad7 to inhibit transforming growth factor-beta signaling. J Biol Chem 284:30097-104 (2009) doi:10.1074/jbc.M109.049304
Hildebrand A et al. Interaction of the small interstitial proteoglycans biglycan, decorin and fibromodulin with transforming growth factor beta. Biochem J 302 ( Pt 2):527-34 (1994) PMID:8093006
Soo C et al. Differential expression of fibromodulin, a transforming growth factor-beta modulator, in fetal skin development and scarless repair. Am J Pathol 157:423-33 (2000) doi:10.1016/s0002-9440(10)64555-5
Anderson GJ and Frazer DM. Iron metabolism meets signal transduction. Nat Genet 38:503-4 (2006) doi:10.1038/ng0506-503
Canali S et al. Activin B Induces Noncanonical SMAD1/5/8 Signaling via BMP Type I Receptors in Hepatocytes: Evidence for a Role in Hepcidin Induction by Inflammation in Male Mice. Endocrinology 157:1146-62 (2016) doi:10.1210/en.2015-1747
Ganz T and Nemeth E. Iron homeostasis in host defence and inflammation. Nat Rev Immunol 15:500-10 (2015) doi:10.1038/nri3863
Babitt JL et al. Repulsive guidance molecule (RGMa), a DRAGON homologue, is a bone morphogenetic protein co-receptor. J Biol Chem 280:29820-7 (2005) doi:10.1074/jbc.M503511200
Samad TA et al. DRAGON, a bone morphogenetic protein co-receptor. J Biol Chem 280:14122-9 (2005) doi:10.1074/jbc.M410034200
Vogt AS et al. On Iron Metabolism and Its Regulation. Int J Mol Sci 22:ijms22094591 (2021) doi:10.3390/ijms22094591
Ikushima H and Miyazono K. TGFbeta signalling: a complex web in cancer progression. Nat Rev Cancer 10:415-24 (2010) doi:10.1038/nrc2853
Wu M et al. The roles and regulatory mechanisms of TGF-beta and BMP signaling in bone and cartilage development, homeostasis and disease. Cell Res 34:101-123 (2024) doi:10.1038/s41422-023-00918-9
PubMed ids linked to this entry: 10021351, 10519551, 10934147, 11252746, 11252892, 11836504, 12163231, 12466190, 12809600, 14534577, 14557817, 14769828, 15063168, 15671031, 15975920, 16642010, 19758997, 20495575, 26160612, 26735394, 38267638, 8093006, 9847239, 33925597
